Transporter Regulation in Critical Protective Barriers: Focus on Brain and Placenta
Transporter Regulation in Critical Protective Barriers: Focus on Brain and Placenta. Valerio Taggi, et al. Pharmaceutics. 2022 Jul;14(7):1376. PMC9319476, F2

Mechanisms regulating P-gp expression in the blood–brain barrier in Alzheimer’s disease. In AD-affected brain regions, P-gp expression and abundance in the endothelial cells of the blood-brain–barrier is significantly reduced. Various mechanisms have been investigated linking the increased amount of amyloid (A)-peptides Aβ40 and Aβ42 to a reduction in P-gp involving NF-κB, and NEDD4-1 mediated ubiquitination and the Wnt/β-catenin pathway.

Possible Homo sapiens genes, matched automatically to the figure's text: APC, DKK1, CTNNB1
Possible Mus musculus genes, matched automatically to the figure's text: Apc, Dkk1, Ctnnb1
